CLK1
Organism: Homo sapiens

Complexes listed under this subunit:
1. CLK1 x3 [PDB; PDB:6i5k, PDB:7opg, PDB:6q8p, PDB:6z4z, PDB:6i5l, PDB:5x8i, PDB:6ft9, PDB:5j1v]